Curated chemical-gene interactions, Comparative Toxicogenomics Database
Organism: Chlorocebus aethiops

Effects on cell and tissue processes:
- [1-Methyl-4-phenylpyridinium affects ATP metabolic process] which results in decreased abundance of the compound, in COS Cells (PMID 32949729)
- [3,3'-iminodipropionitrile affects ATP metabolic process] which results in decreased abundance of the compound, in COS Cells (PMID 32949729)
- [Acetaminophen affects ATP metabolic process] which results in decreased abundance of the compound, in COS Cells (PMID 32949729)
- [Acrylamide affects ATP metabolic process] which results in decreased abundance of the compound, in COS Cells (PMID 32949729)
- [bisphenol A affects ATP metabolic process] which results in decreased abundance of the compound, in COS Cells (PMID 32949729)
- [Colchicine affects ATP metabolic process] which results in decreased abundance of the compound, in COS Cells (PMID 32949729)
- [Dieldrin affects ATP metabolic process] which results in decreased abundance of the compound, in COS Cells (PMID 32949729)
- [Diethylstilbestrol affects ATP metabolic process] which results in decreased abundance of the compound, in COS Cells (PMID 32949729)
- [Disulfiram affects ATP metabolic process] which results in decreased abundance of the compound, in COS Cells (PMID 32949729)
- [Fluorouracil affects ATP metabolic process] which results in decreased abundance of the compound, in COS Cells (PMID 32949729)
- [Hexachlorophene affects ATP metabolic process] which results in decreased abundance of the compound, in COS Cells (PMID 32949729)
- [methyl cellosolve affects ATP metabolic process] which results in decreased abundance of the compound, in COS Cells (PMID 32949729)
- [methylmercuric chloride affects ATP metabolic process] which results in decreased abundance of the compound, in COS Cells (PMID 32949729)
- [Oxidopamine affects ATP metabolic process] which results in decreased abundance of the compound, in COS Cells (PMID 32949729)
- [Phenobarbital affects ATP metabolic process] which results in decreased abundance of the compound, in COS Cells (PMID 32949729)
- [Propylthiouracil affects ATP metabolic process] which results in decreased abundance of the compound, in COS Cells (PMID 32949729)
- [Rotenone affects ATP metabolic process] which results in decreased abundance of the compound, in COS Cells (PMID 32949729)
- [Valinomycin affects ATP metabolic process] which results in decreased abundance of the compound, in COS Cells (PMID 32949729)
- [Valproic Acid affects ATP metabolic process] which results in decreased abundance of the compound, in COS Cells (PMID 32949729)

Compound: Adenosine Triphosphate (MeSH D000255)
